Androstenedione Metabolism
Source: PathBank, through Pathway Commons. Organism: Homo sapiens.
These relations were computed from reaction records, so a cited paper may support only one of the underlying steps.

Relations between its molecules:
AKR1D1 catalyses a step that precedes the step catalysed by AKR1C4 [PMID 7508385, 11158055, 12543708, 12604236, 18624455]; HSD17B3.
CYP19A1 catalyses a step that precedes the step catalysed by DNAJB11, ERP29, HSPA5, PDIA2, PDIA4, PDIA6, PPIB, SDF2L1; UGT1A1 [PMID 9435150, 15117964, 15472229, 15593333, 15769885, 16024248 and 13 more].
HSD17B3 catalyses a step that precedes the step catalysed by AKR1D1 [PMID 17071532, 17158782, 25500266]; CYP19A1 [PMID 2171939, 2197970, 4370479, 8075637, 8076586, 8547185 and 8 more].
Each of hydron, NAD(+), NADH, testosterone is consumed under control of HSD17B3.
dioxygen is consumed under control of CYP19A1.
5alpha-androstane-3,17-dione is consumed under control of AKR1C4 [PMID 7650035, 14643063].
Each of androsterone, UDP-alpha-D-glucuronic acid, 3alpha-hydroxy-5beta-androstan-17-one is consumed under control of DNAJB11, ERP29, HSPA5, PDIA2, PDIA4, PDIA6, PPIB, SDF2L1, UGT1A1.
androst-4-ene-3,17-dione is consumed under control of AKR1D1 [PMID 30928400]; CYP11B1; CYP19A1 [PMID 2171939, 4370479, 8076586, 8265607, 8530621, 9211678 and 10 more]; HSD17B3 [PMID 2197970, 8075637, 8547185, 9536209, 12429500, 17071532 and 2 more]; SRD5A1 [PMID 14643063].
5beta-androstane-3,17-dione is consumed under control of AKR1C4.
Each of 19-hydroxyandrost-4-ene-3,17-dione, 3,17-dioxoandrost-4-en-19-al is consumed under control of CYP19A1 [PMID 4370479].
11beta-hydroxyandrost-4-ene-3,17-dione is consumed under control of HSD11B1.
Each of hydron, NADH is used to produce NAD(+), testosterone.
dioxygen is used to produce 3,17-dioxoandrost-4-en-19-al, estrone, formic acid, water.
NAD(+) is used to produce NADH, androst-4-ene-3,17-dione, hydron.
5alpha-androstane-3,17-dione is used to produce androsterone [PMID 7650035, 14643063].
androsterone is used to produce UDP; androsterone 3-glucosiduronic acid [PMID 9295054, 11300766, 14643063, 15117964].
androst-4-ene-3,17-dione is used to produce 11beta-hydroxyandrost-4-ene-3,17-dione, 19-hydroxyandrost-4-ene-3,17-dione, 5beta-androstane-3,17-dione, NAD(+); 5alpha-androstane-3,17-dione [PMID 14643063]; testosterone [PMID 2197970, 8075637, 8099587, 8547185, 9536209, 10049998 and 1 more].
5beta-androstane-3,17-dione is used to produce 3alpha-hydroxy-5beta-androstan-17-one.
UDP-alpha-D-glucuronic acid is used to produce 3alpha-hydroxy-5beta-androstan-17-one 3-glucosiduronic acid, UDP, androsterone 3-glucosiduronic acid.
testosterone is used to produce NADH, hydron; androst-4-ene-3,17-dione [PMID 10049998].
19-hydroxyandrost-4-ene-3,17-dione is used to produce 3,17-dioxoandrost-4-en-19-al, water.
11beta-hydroxyandrost-4-ene-3,17-dione is used to produce Adrenosterone.
3alpha-hydroxy-5beta-androstan-17-one is used to produce UDP; 3alpha-hydroxy-5beta-androstan-17-one 3-glucosiduronic acid [PMID 9295054, 15117964].
3,17-dioxoandrost-4-en-19-al is used to produce estrone, formic acid, water.
AKR1C4 controls production of androsterone [PMID 7650035, 14643063]; 3alpha-hydroxy-5beta-androstan-17-one.
AKR1D1 controls production of 5beta-androstane-3,17-dione.
CYP11B1 controls production of 11beta-hydroxyandrost-4-ene-3,17-dione.
CYP19A1 controls production of formic acid, water; estrone [PMID 2171939, 4370479, 8076586, 12568797, 16030167, 16054388]; 19-hydroxyandrost-4-ene-3,17-dione, 3,17-dioxoandrost-4-en-19-al [PMID 4370479].
Each of DNAJB11, ERP29, HSPA5, PDIA2, PDIA4, PDIA6, PPIB, SDF2L1 controls production of 3alpha-hydroxy-5beta-androstan-17-one 3-glucosiduronic acid, UDP, androsterone 3-glucosiduronic acid.
HSD11B1 controls production of Adrenosterone.
HSD17B3 controls production of NAD(+), NADH, androst-4-ene-3,17-dione, hydron; testosterone [PMID 2197970, 8075637, 8547185, 9536209, 12429500, 17071532 and 2 more].
SRD5A1 controls production of 5alpha-androstane-3,17-dione [PMID 14643063].
UGT1A1 controls production of UDP [PMID 1339448, 3082969, 4639028, 6654901, 6796486, 8027054 and 2 more]; 3alpha-hydroxy-5beta-androstan-17-one 3-glucosiduronic acid, androsterone 3-glucosiduronic acid.
hydron reacts with NADH, androst-4-ene-3,17-dione.
dioxygen reacts with 19-hydroxyandrost-4-ene-3,17-dione, 3,17-dioxoandrost-4-en-19-al.
NAD(+) reacts with testosterone.
androsterone reacts with UDP-alpha-D-glucuronic acid.
androst-4-ene-3,17-dione reacts with NADH.
UDP-alpha-D-glucuronic acid reacts with 3alpha-hydroxy-5beta-androstan-17-one.
Found in complexes with one another: DNAJB11, ERP29, HSPA5, PDIA2, PDIA4, PDIA6, PPIB, SDF2L1, UGT1A1.

Genes (16): AKR1C4, AKR1D1, CYP11B1, CYP19A1, DNAJB11, ERP29, HSD11B1, HSD17B3, HSPA5, PDIA2, PDIA4, PDIA6, PPIB, SDF2L1, SRD5A1, UGT1A1
Small molecules (21): 11beta-hydroxyandrost-4-ene-3,17-dione; 19-hydroxyandrost-4-ene-3,17-dione; 3,17-dioxoandrost-4-en-19-al; 3alpha-hydroxy-5beta-androstan-17-one; 3alpha-hydroxy-5beta-androstan-17-one 3-glucosiduronic acid; 5alpha-androstane-3,17-dione; 5beta-androstane-3,17-dione; Adrenosterone; NAD(+); NADH; UDP; UDP-alpha-D-glucuronic acid; androst-4-ene-3,17-dione; androsterone; androsterone 3-glucosiduronic acid; dioxygen; estrone; formic acid; hydron; testosterone; water